Level of organisation: Tissue
Component: process Breast carcinoma (HP:0003002), object VEGF-A complex (GO:1990150), action increased
Upstream events: Activation, PTGS-2 (Prostaglandin-endoperoxide synthase 2); Increase, Inflammation; Increased, Migration (Endothelial Cells)
Downstream events: Inhibit, gastric ulcer formation; metastatic breast cancer
Taxa (evidence): human (high)
Life stages: Adults (high)
Sex: Male (high), Female (high)

Name: Increase, angiogenesis
Key event 1376, AOP-Wiki

Part of:
- Gastric ulcer formation (AOP 217, as key event)
- Activation of the AhR leading to metastatic breast cancer (AOP 439, as key event)

How it works:
Angiogenesis is the physiological process through which new blood vessels form from existing vessels. This complex and tightly regulated process involves the proliferation and migration of endothelial cells, the remodeling of the extracellular matrix, and the recruitment of pericytes and smooth muscle cells.
Key Steps in Angiogenesis:
- Stimulus for Angiogenesis: Angiogenesis is triggered by specific signals, such as growth factors, released in response to tissue hypoxia, injury, or other physiological needs.
- Activation of Endothelial Cells: Endothelial cells in existing blood vessels become activated in response to angiogenic signals, leading to changes in gene expression and cell behavior.
- Proliferation and Migration: Activated endothelial cells proliferate and migrate toward the angiogenic stimulus, guided by chemotactic signals.
- Tube Formation: Endothelial cells organize into tube-like structures, forming capillaries. This process involves the creation of lumens within the tubes.
- Vessel Maturation: The newly formed vessels undergo maturation processes, including the recruitment of pericytes and smooth muscle cells. This maturation is crucial for the stability and functionality of the vasculature.
- Integration with Circulatory System: The newly formed blood vessels integrate into the existing circulatory system, providing increased blood flow to the target tissues.
Angiogenesis is regulated by both pro and anti-angiogenic factors. The most common pro angiogenic factors are VEGF and FGF (Folkman).
Angiogenesis is a fundamental mechanism in development, tissue repair, and various pathological conditions, including cancer :
- Development: During embryonic development, angiogenesis is critical for establishing the vascular network necessary for organ and tissue formation (Ribatti).
- Tissue Repair and Regeneration: Angiogenesis plays a key role in tissue repair and regeneration after injury or damage. The formation of new blood vessels helps supply nutrients and oxygen to the healing tissue (Ribatti).
- Menstrual Cycle and Pregnancy: In the female reproductive system, angiogenesis is a normal part of the menstrual cycle and is essential for the development of the placenta during pregnancy (Hoier).
- Inflammatory Response: Angiogenesis is involved in the inflammatory response, facilitating the influx of immune cells to sites of infection or injury.
- Cancer Growth and Metastasis : In cancer, angiogenesis is hijacked by tumors to support their growth and metastasis. Tumors release pro-angiogenic factors, promoting the formation of new blood vessels that supply nutrients and oxygen to the growing cancer cells (Nishida).
- Ischemic Diseases: Angiogenesis is a therapeutic target in diseases involving inadequate blood supply, such as ischemic heart disease and peripheral artery disease (Ferrara)

How it is measured or detected:
Several assays are commonly employed (Staton, Stryker, Irvin):
- Endothelial Cell Proliferation Assays: Assays like BrdU (bromodeoxyuridine) incorporation, MTT (3-(4,5-dimethylthiazol-2-yl)-2,5-diphenyltetrazolium bromide) assay, or EdU (5-ethynyl-2'-deoxyuridine) incorporation can be used
- Endothelial Cell Migration Assays: Transwell migration assays, scratch/wound healing assays, or microfluidic devices to study directed migration.
- Tube Formation Assay: Assess the ability of endothelial cells to form capillary-like structures (Stryker)
- Chorioallantoic Membrane (CAM) Assay: In vivo assay utilizing the chick embryo CAM to observe angiogenesis (Staton).
- Matrigel Plug Assay: In vivo assay involving the subcutaneous injection of Matrigel containing angiogenic inducers or cells (Tahergorabi).
- Aortic Ring Assay
- Corneal Neovascularization Assay
- Angiogenesis Imaging: as confocal microscopy or intravital microscopy to visualize blood vessel formation.
- Quantitative PCR (qPCR) for Angiogenic Markers
- ELISA for Angiogenic Factors

Taxonomic applicability:
Human
Mice

References:
Staton CA, Stribbling SM, Tazzyman S, Hughes R, Brown NJ, Lewis CE. Current methods for assaying angiogenesis in vitro and in vivo. Int J Exp Pathol. 2004 Oct;85(5):233-48. doi: 10.1111/j.0959-9673.2004.00396.x. PMID: 15379956; PMCID: PMC2517524.
Irvin MW, Zijlstra A, Wikswo JP, Pozzi A. Techniques and assays for the study of angiogenesis. Exp Biol Med (Maywood). 2014 Nov;239(11):1476-88. doi: 10.1177/1535370214529386. Epub 2014 May 28. PMID: 24872440; PMCID: PMC4216737.
Tahergorabi Z, Khazaei M. A review on angiogenesis and its assays. Iran J Basic Med Sci. 2012 Nov;15(6):1110-26. PMID: 23653839; PMCID: PMC3646220.
Stryker ZI, Rajabi M, Davis PJ, Mousa SA. Evaluation of Angiogenesis Assays. Biomedicines. 2019 May 16;7(2):37. doi: 10.3390/biomedicines7020037. PMID: 31100863; PMCID: PMC6631830.
Nishida N, Yano H, Nishida T, Kamura T, Kojiro M. Angiogenesis in cancer. Vasc Health Risk Manag. 2006;2(3):213-9. doi: 10.2147/vhrm.2006.2.3.213. PMID: 17326328; PMCID: PMC1993983.
Ribatti, C. (2016). The crucial role of angiogenesis in embryogenesis. Life Sciences, 157, 17-22
Ribatti, C. (2014). The role of angiogenesis in wound healing. Journal of Vascular Research, 51(1), 2-11.
Reynolds, L. P., & Grazul-Balsas, J. L. (2010). Angiogenesis in the corpus luteum. Endocrine Reviews, 31(2), 226-240. https://www.ncbi.nlm.nih.gov/pmc/articles/PMC2820779/
Hoier, J. D., & Hellström, M. (2014). Regulation of skeletal muscle angiogenesis by exercise training. Journal of Physiology, 592(11), 2523-2533. https://www.ncbi.nlm.nih.gov/pmc/articles/PMC4104895/
Ferrara, N. (2005). VEGF as a therapeutic target in cancer. Cancer Cell, 8(6), 399-407.
Folkman, J. (2002). Angiogenesis: an essential step in tumor progression. Seminars in Oncology, 29(6), 315-322. [https://pubmed
Staton CA, Stribbling SM, Tazzyman S, Hughes R, Brown NJ, Lewis CE. Current methods for assaying angiogenesis in vitro and in vivo. Int J Exp Pathol. 2004 Oct;85(5):233-48. doi: 10.1111/j.0959-9673.2004.00396.x. PMID: 15379956; PMCID: PMC2517524.
Irvin MW, Zijlstra A, Wikswo JP, Pozzi A. Techniques and assays for the study of angiogenesis. Exp Biol Med (Maywood). 2014 Nov;239(11):1476-88. doi: 10.1177/1535370214529386. Epub 2014 May 28. PMID: 24872440; PMCID: PMC4216737.
Tahergorabi Z, Khazaei M. A review on angiogenesis and its assays. Iran J Basic Med Sci. 2012 Nov;15(6):1110-26. PMID: 23653839; PMCID: PMC3646220.
Stryker ZI, Rajabi M, Davis PJ, Mousa SA. Evaluation of Angiogenesis Assays. Biomedicines. 2019 May 16;7(2):37. doi: 10.3390/biomedicines7020037. PMID: 31100863; PMCID: PMC6631830.
Nishida N, Yano H, Nishida T, Kamura T, Kojiro M. Angiogenesis in cancer. Vasc Health Risk Manag. 2006;2(3):213-9. doi: 10.2147/vhrm.2006.2.3.213. PMID: 17326328; PMCID: PMC1993983.
Ribatti, C. (2016). The crucial role of angiogenesis in embryogenesis. Life Sciences, 157, 17-22
Ribatti, C. (2014). The role of angiogenesis in wound healing. Journal of Vascular Research, 51(1), 2-11.
Reynolds, L. P., & Grazul-Balsas, J. L. (2010). Angiogenesis in the corpus luteum. Endocrine Reviews, 31(2), 226-240. https://www.ncbi.nlm.nih.gov/pmc/articles/PMC2820779/
Hoier, J. D., & Hellström, M. (2014). Regulation of skeletal muscle angiogenesis by exercise training. Journal of Physiology, 592(11), 2523-2533. https://www.ncbi.nlm.nih.gov/pmc/articles/PMC4104895/
Ferrara, N. (2005). VEGF as a therapeutic target in cancer. Cancer Cell, 8(6), 399-407.
Folkman, J. (2002). Angiogenesis: an essential step in tumor progression. Seminars in Oncology, 29(6), 315-322. [https://pubmed